MNXR194268: reaction in the MetaNetX namespace

Reaction: 2 PMF [side 1] + N-acetyl-D-muramoyl-L-alanyl-D-isoglutamine [side 1] = 2 PMF [side 2] + N-acetyl-D-muramoyl-L-alanyl-D-isoglutamine [side 2]
Mass and charge balanced. Transport between compartments.
Compounds:
- PMF (MNXM01; mnx:PMF), H, charge 1, SMILES [H+]
- N-acetyl-D-muramoyl-L-alanyl-D-isoglutamine (MNXM1119262; chebi:155830), C19H31N4O11, charge -1, SMILES CC(=O)N[C@H]1C(O)O[C@H](CO)[C@@H](O)[C@@H]1O[C@H](C)C(=O)N[C@@H](C)C(=O)N[C@H](CCC(=O)[O-])C(N)=O

The same reaction in each source database:
- Rhea 64408: N-acetyl-D-muramoyl-L-alanyl-D-isoglutamine(out) + 2 H(+)(out) = N-acetyl-D-muramoyl-L-alanyl-D-isoglutamine(in) + 2 H(+)(in)
